Regulon: T-box(Tyr) regulon
Species: Lactobacillus fermentum IFO 3956
Database: RegPrecise 3
Biological process: Amino acid metabolism
Effector: Tyr-tRNA
Regulator family: RF00230
Regulog: T-box(Tyr) - Lactobacillaceae
Regulator type: RNA regulatory element
Size: 1 genes in 1 operons
Method: comparative genomics reconstruction; positions are relative to the first gene's start codon

Regulated operons:
Operon tyrS
  Element: TAGTTACATTGTGAT... at -249 (score 61.5)
  tyrS (LAF_0068): Tyrosyl-tRNA synthetase (EC 6.1.1.1) ## cluster 1
